Rictor-mTOR  (Rictor-mTOR)
Signalling relations curated in SPIKE. Organism: Homo sapiens.

- Complex with members: RICTOR, MTOR